an aromatic L-alpha-amino acid + 4-methylsulfanyl-2-oxobutanoate = an aromatic oxo-acid + L-methionine
Rhea reaction RHEA:47800

Participants:
- an aromatic L-alpha-amino acid [aromatic L-α-amino acid zwitterion]: CHEBI:84824; formula C2H4NO2R, charge 0; SMILES *[C@H]([NH3+])C(=O)[O-]
- 4-methylsulfanyl-2-oxobutanoate [4-methylthio-2-oxobutanoate]: CHEBI:16723; formula C5H7O3S, charge -1; SMILES CSCCC(=O)C(=O)[O-]
- an aromatic oxo-acid [aromatic 2-oxo monocarboxylic acid anion]: CHEBI:73309; formula C2O3R, charge -1; SMILES *C(=O)C(=O)[O-]
- L-methionine [L-methionine zwitterion]: CHEBI:57844; formula C5H11NO2S, charge 0; SMILES CSCC[C@H]([NH3+])C(=O)[O-]
Reaction SMILES (left to right): *[C@H]([NH3+])C(=O)[O-].CSCCC(=O)C(=O)[O-]>>*C(=O)C(=O)[O-].CSCC[C@H]([NH3+])C(=O)[O-]
Status: approved, chemically balanced.
Gene Ontology function: GO:0010326 L-methionine:oxo-acid transaminase activity
Specific form of: a 2-oxocarboxylate + L-methionine = 4-methylsulfanyl-2-oxobutanoate + an L-alpha-amino acid (RHEA:31763)
General form of 1 reaction(s):
- 4-methylsulfanyl-2-oxobutanoate + L-tyrosine = 3-(4-hydroxyphenyl)pyruvate + L-methionine (RHEA:47084)

Enzymes curated in Swiss-Prot (2 proteins, 1 organisms):
- Saccharomyces cerevisiae (strain ATCC 204508 / S288c) (Baker's yeast): ARO9, Aromatic amino acid aminotransferase 2 (P38840; experimental; PMID:6763508, PMID:9491082); ARO8, Aromatic/aminoadipate aminotransferase 1 (P53090; experimental; PMID:9491082)

Literature: PMID:18625006
